carboxylesterase (PA3859)

Organism: Pseudomonas aeruginosa PAO1
Location: Unknown
Specific function: catalytic activity, hydrolase activity, carboxylic ester hydrolase activity

Reactions:
Methyl-Jasmonates + Water => Jasmonic-Acids + Methanol + Hydrogen ion

Gene Ontology:
Function: catalytic activity; hydrolase activity; carboxylic ester hydrolase activity